Pathway: selenocysteinyl-tRNA(Sec) biosynthesis
Organism: Haemophilus influenzae (strain PittGG)

Class: Aminoacyl-tRNA biosynthesis

Sub-pathway: L-seryl-tRNA(Sec) from L-serine and tRNA(Sec)
Step 1 of 1: Serine--tRNA ligase, gene serS (CGSHiGG_03125), UniProt A5UFR9, EC 6.1.1.11
  tRNA(Ser) + L-serine + ATP = L-seryl-tRNA(Ser) + AMP + diphosphate + H(+) [RHEA:12292]
  tRNA(Sec) + L-serine + ATP = L-seryl-tRNA(Sec) + AMP + diphosphate + H(+) [RHEA:42580]
  Location: Cytoplasm
  Evidence for the pathway: by sequence model
